Organism: Rattus norvegicus
Source: iPTMnet
Note: the organism is that of the substrates

Substrates (phosphorylation sites) (2):
- Cacna1s (calcium voltage-gated channel subunit alpha1 S): S1575 (UniProt); PMID 22673903
- Gria1 (glutamate ionotropic receptor AMPA type subunit 1): S849 (UniProt); PMID 7877986

Enzyme: CAMK2
